Septin complex, octamer variant, SEPT2-SEPT6-SEPT-7-SEPT3
Organism: Homo sapiens
Complex Portal accession: CPX-25761
Also called: SEPT2:SEPT6:SEPT7:SEPT9 complex
Assembly: Heterooctamer

Cytoskeletal complex that polymerizes to form filaments. Mediates organization of the cytoskeleton, vesicle transport and fusion, chromosome alignment and segregation, and cytokinesis. Septin complexes also bind and bundle filamentous actin, anchoring and stabilizing actin filaments at the plasma membrane. Septins play wide ranging roles in development and homeostatic biological processes such as cell motility, sperm integrity, neuron development, tissue morphogenesis, and host-pathogen interactions. Septins are thought to play a protective role in stabilizing epithelial and endothelial barriers to limit immune cell exposure during tissue inflammation in response to environmental pathogens. Mutations in septins have also been implicated in cancer and neurodegenerative diseases.

Properties: Septin rods polymerize by end-to-end and lateral joining into non-polar linear filaments to form higher order structures such as rings, sheets, and gauzes. Alternating interactions between the short GTP-binding domains (G domains) or between the n- and c-termini of the the basic building block (2:2:2:2) enables assembly into the higher order structures.

Gene Ontology: cytoskeleton organization (GO:0007010); septin complex (GO:0031105); GTPase activity (GO:0003924)

Components:
1. SEPTIN6 (Septin-6, UniProt Q14141), 2 copies
2. SEPTIN2 (Septin-2, UniProt Q15019), 2 copies
3. SEPTIN7 (Septin-7, UniProt Q16181), 2 copies
4. SEPTIN3 (Neuronal-specific septin-3, UniProt Q9UH03), 2 copies

PDB structures: 7M6J
EMDB maps: EMD-23698
Evidence: biological system reconstruction evidence based on inference from background scientific knowledge used in manual assertion (ECO:0005547)
References: PMID 33185030, PMID 33039354, PMID 36562751, PMID 36127729